Survival and proliferative effects of Dilong extract on RSC96 Schwann cell
Earthworms Dilong: Ancient, Inexpensive, Noncontroversial Models May Help Clarify Approaches to Integrated Medicine Emphasizing Neuroimmune Systems. Edwin L. Cooper, et al. Evid Based Complement Alternat Med. 2012;2012:164152. PMC3410320, F1

Schematic model of the survival and proliferative effects of Dilong extract on RSC96 Schwann cell. Stimulation of Schwann cell with Dilong extract activates IGF-I signaling, leading to upregulation of the PI3K/Akt pathway and activation of the cell cycle regulatory proteins cyclin D1, E, and A, resulting in the survival and proliferation of RSC96 Schwann cell. Dotted lines indicate the hypothetical molecular mechanism of the bioactive compound present in Dilong powder (from []).

Automatic matches of the figure's words to Homo sapiens gene names (unchecked): GDNF, BDNF, NGF, PCNA, IGF1, ICAM1, EGF, PLG, CAT
